LRP11: innate immunity interactions
Curated in InnateDB. Organism: Homo sapiens.

ZPBP2 interacts with LRP11 (physical association). anti tag coimmunoprecipitation, epithelial cell, embryonic kidney cell line, PMID 26186194